Regulated entity: PLD1
Type: protein
Organism: Homo sapiens
Identifier: Q13393
Protein name: Phospholipase D1

Curated causal relations that act on it:
- RHEB (GTP-binding protein Rheb) up-regulates PLD1 by binding.
  Evidence (PMID 18550814; Homo sapiens): Rheb binds and activates pld1 in vitro in a gtp-dependent manner, strongly suggesting that pld1 is a bona fide effector for rheb.
- RHOA (Transforming protein RhoA) up-regulates PLD1 by binding.
  Evidence (PMID 11102529; Homo sapiens): Our results demonstrate that direct stimulation of pld1 in vivo by rhoa
- AMPK (complex: PRKAB2, PRKAG1, PRKAA2, PRKAA1, PRKAG3, PRKAG2, PRKAB1) up-regulates PLD1 by phosphorylation at Ser505 (GSVKRVTsGPSLGSL).
  Evidence (PMID 20231899; Homo sapiens, muscle, skeletal muscle): Ampk-wild type (wt) stimulates pld activity, while ampk-dominant negative (dn) inhibits it. Ampk regulates pld1 activity through phosphorylation of the ser-505 and this phosphorylation is increased by the presence of amp.
- PRKAA2 (5'-AMP-activated protein kinase catalytic subunit alpha-2) up-regulates PLD1 by phosphorylation at Ser505 (GSVKRVTsGPSLGSL); acting in AMPK.
  Evidence (PMID 20231899; Homo sapiens, muscle, skeletal muscle): Ampk-wild type (wt) stimulates pld activity, while ampk-dominant negative (dn) inhibits it. Ampk regulates pld1 activity through phosphorylation of the ser-505 and this phosphorylation is increased by the presence of amp.
- PRKCA (Protein kinase C alpha type) up-regulates PLD1 by phosphorylation at Thr147 (PIPTRRHtFRRQNVR), Ser2 (sLKNEPRV), Ser561 (PRKFSKFsLYKQLHR).
  Evidence (PMID 10441128; Homo sapiens, brain): Serine 2, threonine 147, and serine 561 were identified as phosphorylation sites of pld1 by pkcalpha in the cells.